Pathway figure: IgA effector mechanisms against malaria parasites
Paper: Targeting mucosal immunity in malaria control: the underexplored role of IgA. Haruna Muwonge, et al. Front Malar. 2025;3(NA). PMC12340628, F2
Automatic matches of the figure's words to Homo sapiens gene names (unchecked): CD79A, FCAR, SEMA6A, DNAJC5, MBL2, MBL3P, CFP, C3, ERVK-3, C5, C6, C7, C8A, C8B, C8G, C9

Caption: IgA effector mechanisms against malaria parasites. This schematic illustrates three key IgA-mediated defense strategies. 1. First, IgA neutralizes Plasmodium sporozoites by binding surface antigens such as the circumsporozoite protein (CSP), thereby blocking liver-cell invasion. 2. Second, IgA triggers complement activation via the lectin and alternative pathways: IgA-coated parasites recruit mannose-binding lectin (MBL), leading to opsonization and membrane attack complex (MAC) formation, while properdin and C3b stabilize the alternative pathway. 3. Third, IgA’s Fc region binds FcaRI (CD89) on neutrophils and macrophages, promoting phagocytosis and respiratory burst. Source: Created with BioRender.com
